Lipid hydroperoxide (cpd11801) in ModelSEED biochemistry

formula HO2R, charge 0, mass 34.0; SMILES *OO

Synonyms: hydroperoxides; organic hydroperoxides; peroxols

KEGG C01025; ChEBI 35924

Consumed in:
- 2 GSH + Lipid hydroperoxide <=> 2 H2O + Oxidized glutathione + Lipid (rxn06330, EC 1.11.1.12)
- Oleate + Lipid hydroperoxide <=> Alcohol + cis-9,10-Epoxystearic acid (rxn16302, EC 1.11.2.3)
- Lipid hydroperoxide + 18-Hydroxyoleate <=> Alcohol + 9,10-Epoxy-18-hydroxystearate (rxn16303, EC 1.11.2.3)
- Lipid hydroperoxide + Protein dithiol <=> H2O + Alcohol + Protein disulfide (rxn48593)
- Lipid hydroperoxide + thioredoxin-dithiol <=> H2O + Alcohol + trdox (rxn55293)
- Lipid hydroperoxide + [glutaredoxin]-dithiol <=> H2O + Alcohol + Glutaredoxin disulfide (rxn55294)
- NADH + H+ + Lipid hydroperoxide <=> H2O + NAD + Alcohol (rxn55295)
- 2 GSH + Lipid hydroperoxide <=> H2O + Alcohol + Oxidized glutathione (rxn55296)
- Lipid hydroperoxide + (R)-N(6)-dihydrolipoyl-L-lysyl-[lipoyl-carrier protein] <=> H2O + Alcohol + (R)-N(6)-lipoyl-L-lysyl-[lipoyl-carrier protein] (rxn55297)
- Lipid hydroperoxide + [mycoredoxin]-L-dithiol <=> H2O + Alcohol + [mycoredoxin]-L-disulfide (rxn55298)
- Lipid hydroperoxide + L-cysteinyl-[protein] <=> Alcohol + S-hydroxy-L-cysteinyl-[protein] (rxn56245)